Organism: Caenorhabditis elegans

Ligands in cell-cell communication lists:
T19D12.6: listed by Armingol 2022; Cell adhesion; ecm-component; Laminin (Agrin) to Indirect receptor of agrin; putative based on data
cwn-1 (Protein Wnt-1): listed by Armingol 2022; Wnt signaling; secreted; Wnt to Wnt-Receptor (Antagonistic activity); literature supported
cwn-2 (Protein Wnt-2): listed by Armingol 2022; Wnt signaling; secreted; Wnt to Wnt-Receptor (Antagonistic activity); literature supported
egl-20: listed by Armingol 2022; Wnt signaling; secreted; Wnt to Wnt-Receptor (Antagonistic activity); literature supported
lin-44 (Abnormal cell lineage protein 44): listed by Armingol 2022; Wnt signaling; secreted; Wnt to Wnt-Receptor (Antagonistic activity); literature supported
mom-2 (Protein mom-2): listed by Armingol 2022; Wnt signaling; secreted; Wnt to Wnt-Receptor (Antagonistic activity); literature supported

Receptor: cam-1
Protein name: Tyrosine-protein kinase receptor cam-1